CDK4 amplification
KEGG variant 1019v1, Homo sapiens
Type: 
Gene: CDK4  cyclin dependent kinase 4

[Variations]
  amplification; ClinVar: 268075 150740; dbVar: nsv917029

[Networks]
  Cell cycle (cancer) (nt06230)
  Glioma (nt06273)

[Diseases]
  Glioma (H00042)

[References]
  Schmidt EE et al. CDKN2 (p16/MTS1) gene deletion or CDK4 amplification occurs in the majority of glioblastomas. Cancer Res 54:6321-4 (1994) PMID:7987821
  Reifenberger G et al. Amplification of multiple genes from chromosomal region 12q13-14 in human malignant gliomas: preliminary mapping of the amplicons shows preferential involvement of CDK4, SAS, and MDM2. Cancer Res 54:4299-303 (1994) PMID:8044775
